Pathway figure: Maternal-fetal transfer and metabolism of vitamin A and its precursor Beta-carotene in the developing tissues
Paper: Maternal-fetal transfer and metabolism of vitamin A and its precursor β-carotene in the developing tissues. Elizabeth Spiegler, et al. Biochim Biophys Acta. ;1821(1):88-98. PMC3184320, F3

Caption: When β-carotene is cleaved symmetrically by the action of the 15,15’-oxygenase enzyme (CMOI) two molecules of retinaldehyde are produced. Retinaldehyde can then be oxidized to form retinoic acid or can be reduced to retinol, which is further converted into retinyl ester, the storage form of vitamin A in tissues. In vivo, 95% of retinoids arising from β-carotene are produced by this pathway. However, β-carotene can also be cleaved asymmetrically by the action of 9’,10’-oxygenase enzyme (CMOII) producing apocarotenals, which can be converted to retinaldehyde by chain shortening. Through this pathway, one molecule of β-carotene yields one molecule of retinaldehyde. Interestingly, Ziouzienkova and colleagues [] showed that apocarotenals may also function as ligands for PPAR and RXR receptors, inhibiting vitamin A signaling.
